# iron-sulfur cluster assembly protein
KEGG ortholog K13628
Symbol: iscA

Functional classification:
* KEGG Orthology (KO) > Brite Hierarchies > Protein families: genetic information processing > Transfer RNA biogenesis
* Transfer RNA biogenesis > Prokaryotic type > tRNA modification factors > Thiolation factors

Genes in model organisms:
* Escherichia coli K-12 MG1655: iscA
* Pseudomonas aeruginosa PAO1: iscA
* Synechocystis sp. PCC 6803: slr1417

Cross-references:
* COG: COG0316

References:
* Ding H et al. Thioredoxin reductase system mediates iron binding in IscA and iron delivery for the iron-sulfur cluster assembly in IscU. J Biol Chem 280:30432-7 (2005) PMID:15985427
